# ykoK - Enterobacteriales

Organism: Enterobacteriales
Source: RegPrecise 3
Regulator type: RNA regulatory element
Genomes: Photorhabdus luminescens subsp. laumondii TTO1 (1 genes); Klebsiella pneumoniae subsp. pneumoniae MGH 78578 (1 genes); Citrobacter koseri ATCC BAA-895 (1 genes); Serratia proteamaculans 568 (1 genes); Proteus mirabilis HI4320 (1 genes)

Regulated gene orthologs, most conserved first:
- mgtE (Magnesium transporter): 5 of 5 genomes (plu3736, KPN_03856, CKO_04939, Spro_2531, PMI2109)

Biological process: Magnesium homeostasis
Effector: Magnesium ion, (Mg2+)
Regulator family: RF00380
